Glycerol degradation via glycerol kinase pathway in Burkholderia thailandensis (strain ATCC 700388 / DSM 13276 / CCUG 48851 / CIP 106301 / E264)

Class: Polyol metabolism

Sub-pathway: sn-glycerol 3-phosphate from glycerol
Step 1 of 1: Glycerol kinase, gene glpK (BTH_I0599), UniProt Q2T0Z3, EC 2.7.1.30
  glycerol + ATP = sn-glycerol 3-phosphate + ADP + H(+) [RHEA:21644]
  Regulation: Inhibited by fructose 1,6-bisphosphate (FBP).
  Evidence for the pathway: by sequence model
